Organism: Homo sapiens
Source: OmniPath curated lncRNA targets

Targets, direction not stated (2):
- CEBPA (CCAAT enhancer binding protein alpha): ncRDeathDB; PMID 24648007
- HIF1A (hypoxia inducible factor 1 subunit alpha): ncRDeathDB; PMID 24737584

lncRNA: UCA1 (urothelial cancer associated 1)
